EC 1.3.3.4: protoporphyrinogen oxidase (BRENDA) (part 6 of 11)
KM in Nicotiana tabacum: 0.00117 mM for protoporphyrinogen-IX (wild-type) [Heinemann 2007]; 0.00117 mM for protoporphyrinogen-IX (wild type enzyme PPO2, at 20°C) [Heinemann 2007]; 0.0014 mM for protoporphyrinogen-IX (N67R/S374D) [Heinemann 2007]; 0.0014 mM for protoporphyrinogen-IX (mutant enzyme N67R/S374D, at 20°C) [Heinemann 2007]; 0.0026 mM for protoporphyrinogen-IX (R98K) [Heinemann 2007]; 0.0026 mM for protoporphyrinogen-IX (mutant enzyme R98K, at 20°C) [Heinemann 2007]; 0.0073 mM for protoporphyrinogen-IX (L356V) [Heinemann 2007]; 0.0073 mM for protoporphyrinogen-IX (mutant enzyme L356V, at 20°C) [Heinemann 2007]; 0.0083 mM for protoporphyrinogen-IX (R98A) [Heinemann 2007]; 0.0083 mM for protoporphyrinogen-IX (mutant enzyme R98A, at 20°C) [Heinemann 2007]; 0.0109 mM for protoporphyrinogen-IX (S374D) [Heinemann 2007]; 0.0109 mM for protoporphyrinogen-IX (mutant enzyme S374D, at 20°C) [Heinemann 2007]; 0.011 mM for protoporphyrinogen-IX (L356N) [Heinemann 2007]; 0.011 mM for protoporphyrinogen-IX (mutant enzyme L356N, at 20°C) [Heinemann 2007]; 0.0112 mM for protoporphyrinogen-IX (F392E) [Heinemann 2007]; 0.0112 mM for protoporphyrinogen-IX (mutant enzyme F392E, at 20°C) [Heinemann 2007]; 0.0125 mM for protoporphyrinogen-IX (R98E) [Heinemann 2007]; 0.0125 mM for protoporphyrinogen-IX (mutant enzyme R98E, at 20°C) [Heinemann 2007]; 0.0164 mM for protoporphyrinogen-IX (L372N) [Heinemann 2007]; 0.0164 mM for protoporphyrinogen-IX (mutant enzyme L372N, at 20°C) [Heinemann 2007]; 0.021 mM for protoporphyrinogen-IX (N67W/S374D) [Heinemann 2007]; 0.021 mM for protoporphyrinogen-IX (mutant enzyme N67W/S374D, at 20°C) [Heinemann 2007]; 0.097 mM for protoporphyrinogen-IX (N67R) [Heinemann 2007]; 0.097 mM for protoporphyrinogen-IX (mutant enzyme N67R, at 20°C) [Heinemann 2007]; 0.103 mM for protoporphyrinogen-IX (L372V) [Heinemann 2007]; 0.103 mM for protoporphyrinogen-IX (mutant enzyme L372V, at 20°C) [Heinemann 2007]; Michaelis-Menten kinetics [Hao 2013a]; 0.00117 mM for protoporphyrinogen IX (pH 7.4, temperature not specified in the publication, wild-type enzyme) [Hao 2013a]; 0.0083 mM for protoporphyrinogen IX (pH 7.4, temperature not specified in the publication, mutant R98A) [Hao 2013a]
kcat in Nicotiana tabacum: 6 s-1 for protoporphyrinogen-IX (wild-type) [Heinemann 2007]; 6 s-1 for protoporphyrinogen-IX (wild type enzyme PPO2, at 20°C) [Heinemann 2007]; 7 s-1 for protoporphyrinogen-IX (L372N) [Heinemann 2007]; 7 s-1 for protoporphyrinogen-IX (mutant enzyme L372N, at 20°C) [Heinemann 2007]; 11 s-1 for protoporphyrinogen-IX (F392E) [Heinemann 2007]; 11 s-1 for protoporphyrinogen-IX (mutant enzyme F392E, at 20°C) [Heinemann 2007]; 12 s-1 for protoporphyrinogen-IX (N67W/S374D) [Heinemann 2007]; 12 s-1 for protoporphyrinogen-IX (mutant enzyme N67W/S374D, at 20°C) [Heinemann 2007]; 34 s-1 for protoporphyrinogen-IX (R98E) [Heinemann 2007]; 34 s-1 for protoporphyrinogen-IX (mutant enzyme R98E, at 20°C) [Heinemann 2007]; 37 s-1 for protoporphyrinogen-IX (R98K) [Heinemann 2007]; 37 s-1 for protoporphyrinogen-IX (mutant enzyme R98K, at 20°C) [Heinemann 2007]; 38 s-1 for protoporphyrinogen-IX (L356N) [Heinemann 2007]; 38 s-1 for protoporphyrinogen-IX (mutant enzyme L356N, at 20°C) [Heinemann 2007]; 97 s-1 for protoporphyrinogen-IX (N67R) [Heinemann 2007]; 97 s-1 for protoporphyrinogen-IX (mutant enzyme N67R, at 20°C) [Heinemann 2007]; 111 s-1 for protoporphyrinogen-IX (N67R/S374D) [Heinemann 2007]; 111 s-1 for protoporphyrinogen-IX (mutant enzyme N67R/S374D, at 20°C) [Heinemann 2007]; 208 s-1 for protoporphyrinogen-IX (mutant enzyme S374D, at 20°C) [Heinemann 2007]; 300 s-1 for protoporphyrinogen-IX (L356V) [Heinemann 2007]; 300 s-1 for protoporphyrinogen-IX (mutant enzyme L356V, at 20°C) [Heinemann 2007]; 365 s-1 for protoporphyrinogen-IX (R98A) [Heinemann 2007]; 365 s-1 for protoporphyrinogen-IX (mutant enzyme R98A, at 20°C) [Heinemann 2007]; 597 s-1 for protoporphyrinogen-IX (L372V) [Heinemann 2007]; 597 s-1 for protoporphyrinogen-IX (mutant enzyme L372V, at 20°C) [Heinemann 2007]; 6 s-1 for protoporphyrinogen IX (pH 7.4, temperature not specified in the publication, wild-type enzyme) [Hao 2013a]; 365 s-1 for protoporphyrinogen IX (pH 7.4, temperature not specified in the publication, mutant R98A) [Hao 2013a]
Specific activity in Nicotiana tabacum: activity in chloroplast of wild-type and transgenic cells is similar for both isozymes, while the transgenic mitochondria show 5.3fold higher activity than those from the wild-type [Watanabe 2002]; 4.27 µmol/min/mg [Heinemann 2007]
Function in Nicotiana tabacum: malfunction (inhibition or functional loss of PPO results in the accumulation of protogen, which can be spontaneously oxidized to proto by oxygen. As a photosensitizer, in the presence of light, proto can further induce the production of singlet oxygen, causing lipid peroxidation and cell death) [Hao 2013a]; metabolism (protoporphyrinogen IX oxidase is an essential enzyme catalyzing the last common step in the pathway leading to heme and chlorophyll biosynthesis) [Hao 2013a, Hao 2013b]; substrate binding model, molecular docking studies, overview. The protogen is surrounded by R98, F172, A174, G175, T176, F353, L356, F392, and FAD in tobacco mtPPO. Possible role of R98 during the substrate recognition mechanism, [Hao 2013a]; metabolism (protoporphyrinogen oxidase (PPO) is a key enzyme in the tetrapyrrole biosynthesis) [Yang 2013b]; malfunction (deficient activity of PPO causes the accumulation and nonenzymatic oxidation of protogen IX leading to cellular damage. For green plants, inhibition of PPO leads to the rapid bleaching and desiccation of photosynthetically active parts of the plant) [Wang 2016]; analysis of binding mode of protogen IX in the Nicotiana tabacum protoporphyrinogen IX oxidase (mtPPO) by performing a computational docking followed by molecular simulations, quantum mechanics calculations, and an integrated analysis, overview. Several potential key residues, e.g. Thr70, Arg233, Ser235, Ser474 and Lys477, are identified. Residue Arg98 is necessary for binding of protogen IX. Comparison of the Nicotiana tabacum enzyme with the human enzyme. Modeling of ligand binding structures [Wang 2016]; physiological function (protoporphyrinogen IX oxidase catalyzes the oxidation of protoporphyrinogen IX (protogen IX) to protoporphyrin IX (proto IX) in the haem/chlorophyll biosynthetic pathway) [Wang 2016]
Localisation in Nicotiana tabacum: mitochondrion [Lermontova 1997, Yang 2013a, Hao 2013a, Yang 2013b, Zuo 2016, Wang 2016, Hao 2013b, Zhang 2020, Wang 2021b]; plastid [Lermontova 1997]; chloroplast (plastidic isozyme) [Watanabe 2002]; membrane (both isozymes) [Watanabe 2002]; mitochondrion (mitochondrial isozyme) [Watanabe 2002]; activity in chloroplast of wild-type and transgenic cells is similar for both isozymes, while the transgenic mitochondria show 5.3fold higher activity than those from the wild-type [Watanabe 2002]; chloroplast (isozyme PPO1, thylakoid and envelope membranes) [Koch 2004]; membrane (isozymes PPO1 and PPO2, binding domain and structure) [Koch 2004]; mitochondrion (isozyme PPO2, outer surface of the inner membrane) [Koch 2004]; mitochondrion (PPO2) [Heinemann 2007]; plastid (PPO1) [Heinemann 2007]; chloroplast [Lermontova 2006]
Source tissue in Nicotiana tabacum: cell culture (photomixotrophic cells) [Watanabe 2002]; YZI-1S cell (transgenic cell with 150fold greater resistance to inhibitor S23142) [Watanabe 2002]; leaf [Lermontova 2006, Hao 2013a]
Variants in Nicotiana tabacum: F329E (shows increased activity) [Heinemann 2007]; F392E (inferior binding of the substrate, but increased turnover rate than wild-type) [Heinemann 2007]; F392H (does not reveal detectable enzyme activity indicating an important role of Phe392 in substrate ring A stacking) [Heinemann 2007]; F392H (no detectable enzyme activity) [Heinemann 2007]; L356N (an only slightly inferior binding capacity compared with the wild-type and comparable catalytic PPO2 activities) [Heinemann 2007]; L356N (shows increased activity) [Heinemann 2007]; L356V (increased Km value, once the substrate is bound, catalysis is enhanced) [Heinemann 2007]; L356V (shows increased activity) [Heinemann 2007]; L372N (an only slightly inferior binding capacity compared with the wild-type and comparable catalytic PPO2 activities) [Heinemann 2007]; L372N (shows increased activity) [Heinemann 2007]; L372V (increased Km value, once the substrate is bound, catalysis is enhanced) [Heinemann 2007]; L372V (shows increased activity) [Heinemann 2007]; N67R (inferior substrate binding, acceptable catalytic efficiency) [Heinemann 2007]; N67R (shows increased activity) [Heinemann 2007]; N67R/S374D (almost wild-type level Km value) [Heinemann 2007]; N67R/S374D (shows increased activity) [Heinemann 2007]; N67W (does not reveal detectable enzyme activity) [Heinemann 2007]; N67W/S374D (significantly reduced enzyme activity) [Heinemann 2007]; N67W/S374D (shows increased activity, structural constellation mimicking the human disease variegate porphyria) [Heinemann 2007]; N6W (no detectable enzyme activity) [Heinemann 2007]; R98A (8fold increased Km value, improved turnover) [Heinemann 2007]; R98A (shows increased activity) [Heinemann 2007]; R98E (inferior substrate binding, improved turnover) [Heinemann 2007]; R98E (shows increased activity) [Heinemann 2007]; R98K (improved turnover) [Heinemann 2007]; R98K (shows increased activity) [Heinemann 2007]; S374D (increased turnover rate) [Heinemann 2007]; S374D (shows increased activity) [Heinemann 2007]; transgenic lines, expression levels of PPOX I mRNA and protein and the cellular enzyme activities are reduced to similar extents in transgenic plants grown under low- or high-light conditions, more necrotic leaf lesions are surprisingly generated under low- than under high-light exposure [Lermontova 2006]; F392E (site-directed mutagenesis) [Hao 2013a]; L356N (site-directed mutagenesis) [Hao 2013a]; L356V (site-directed mutagenesis) [Hao 2013a]
Variants in Nicotiana tabacum: L372N (site-directed mutagenesis) [Hao 2013a]; L372V (site-directed mutagenesis) [Hao 2013a]; R98A (site-directed mutagenesis, the mutant has a 60fold increased catalytic activity compared to the wild-type enzyme) [Hao 2013a]; R98E (site-directed mutagenesis) [Hao 2013a]; R98K (site-directed mutagenesis) [Hao 2013a]; F392E (site-directed mutagenesis, calculation of free binding energy shifts) [Hao 2013b]; L356N (site-directed mutagenesis, calculation of free binding energy shifts) [Hao 2013b]; L356V (site-directed mutagenesis, calculation of free binding energy shifts) [Hao 2013b]; L372N (site-directed mutagenesis, calculation of free binding energy shifts) [Hao 2013b]; L372V (site-directed mutagenesis, calculation of free binding energy shifts) [Hao 2013b]; R98A (site-directed mutagenesis, calculation of free binding energy shifts) [Hao 2013b]; R98E (site-directed mutagenesis, calculation of free binding energy shifts) [Hao 2013b]; R98K (site-directed mutagenesis, calculation of free binding energy shifts) [Hao 2013b]
Subunits in Nicotiana tabacum: dimer (2 * 55000, crystal structure) [Koch 2004]; dimer interface structure, domain structure, overview [Koch 2004]
Molecular weight in Nicotiana tabacum: 53000 Da (SDS-PAGE, plastidal enzyme) [Lermontova 1997]; 59000 Da (SDS-PAGE, mitochondrial enzyme) [Lermontova 1997]; 55000 Da (2 * 55000, crystal structure) [Koch 2004]
pH optimum in Nicotiana tabacum: 7.5 (assay at) [Watanabe 2002, Yang 2013a, Zuo 2016]; 7.4 (assay at) [Hao 2013a, Yang 2013b]
Temperature optimum in Nicotiana tabacum: 22 °C (assay at room temperature) [Yang 2013a, Zuo 2016]
Crystal structure in Nicotiana tabacum: purified selenomethionine-labeled, recombinant mitochondrial isozyme PPO2 free or in complex with inhibitor 4-bromo-3-(5'-carboxy-4'-chloro-2'-fluoro-phenyl)-1-methyl-5-trifluoromethyl-pyrazol and with FAD, protein solution contains protein, 5 mM Tris-HCl, pH 8.0, 0.1% Triton X-100, 50 mM sodium chloride, hanging drop vapour diffusion method, 18°C, precipitant solution contains 10% PEG 1000, 0.1 M sodium citrate-HCl, pH 4.0, and 0.2 M sodium chloride, 2 days, selenium single anomalous X-ray diffraction structure determination and analysis at 2.9 A resolution, molecular modelling [Koch 2004]
Cloning in Nicotiana tabacum: in Escherichia coli [Lermontova 1997]; overproduction of mitochondrial isozyme by gene amplification in photomixotrophic cells [Watanabe 2002]; expression of the thioredoxin- and His-tagged enzyme in Escherichia coli strain B834(DE3), selenomethionine labeling in the auxothrophic strain [Koch 2004]; expressed in Escherichia coli strain BL21(DE3)RIL [Heinemann 2007]; expression in Escherichia coli BL21(DE3)RIL containing the original or mutated pET32a-PPO2 plasmids [Heinemann 2007]; gene PPX2, recombinant expression in Escherichia coli strain BL21(DE3)-pLysS [Yang 2013b]
Purification in Nicotiana tabacum: both isozymes partially from cell culture of wild-type and transgenic cells, by chloroplast and mitochondria fractionation, detergent solubilization, and ultracentrifugation [Watanabe 2002]; recombinant thioredoxin- and His-tagged, selenomethionine-labeled enzyme from Escherichia coli by nickel affinity chromatography, 3-step purification process [Koch 2004]; Ni-IDA resin column chromatography [Heinemann 2007]; to apparent homogeneity by Ni-IDA resin [Heinemann 2007]
Application in Nicotiana tabacum: agriculture (enzyme is a target for light-dependent peroxidizing herbicides) [Koch 2004]; medicine (tobacco PPO2 represents a useful model system for the understanding of the structurefunction relationship underlying detrimental human enzyme defects, Arg98, Phe392, Leu356 and Leu372 are functionally involved in substrate co-ordination within the active site) [Heinemann 2007]; light intensity-dependent degradation of reduced and oxidized porphyrins prevents severe photodynamic leaf damage, moreover, under high-light conditions, elevated contents of reduced and total low-molecular-weight antioxidants, which contribute to the protection against photosensitizing porphyrins [Lermontova 2006]; agriculture (protoporphyrinogen oxidase is the action target for several structurally diverse herbicides) [Yang 2013a]; drug development (enzyme PPO is an excellent target for commercial herbicides) [Wang 2016]
Names used in Nicotiana tabacum: protox [Watanabe 2002]; PPO [Koch 2004, Yang 2013a, Hao 2013a, Yang 2013b, Wang 2016, Hao 2013b, Liang 2021]; protoporphyrinogen IX oxidase [Koch 2004, Heinemann 2007, Hao 2013a, Wang 2016, Hao 2013b, Liang 2021, Zhang 2020]; PPO1 (plastidic PPO) [Heinemann 2007]; PPO2 [Heinemann 2007, Zhang 2020, Wang 2021b]; PPO2 (mitochondrial PPO) [Heinemann 2007]; PPOX I [Lermontova 2006]; mtPPO [Yang 2013b, Zuo 2016, Wang 2016, Hao 2013b]; PPX2 [Yang 2013b]; protoporphyrinogen oxidase [Wang 2021b]

Protein in Myxococcus xanthus: studied in [Dailey 1996b, Shepherd 2005, Corradi 2006, Jung 2006, Jung 2005, Lee 2007, Jung 2008a, Park 2017]; pgoX (P56601) [Yang 2006, Roy 2010, Boateng 2015, Chun 2013]
Natural substrates and products in Myxococcus xanthus: protoporphyrinogen-IX + 3 O2 -> protoporphyrin-IX + 3 H2O2 (penultimate step of heme and chlorophyll biosynthesis) [Dailey 1996b]; protoporphyrinogen IX + 3 O2 -> protoporphyrin + 3 H2O2 [Roy 2010]; protoporphyrinogen IX + 3 O2 -> protoporphyrin IX + 3 H2O2 [Boateng 2015, Park 2017, Chun 2013]
Substrates and products in Myxococcus xanthus: protoporphyrinogen-IX + 3 O2 -> protoporphyrin-IX + 3 H2O2 [Dailey 1996b, Shepherd 2005, Yang 2006, Jung 2006, Lee 2007, Jung 2008a]
Cofactors in Myxococcus xanthus: FAD (one noncovalently bound FAD per dimer) [Dailey 1996b]; FAD [Roy 2010]; FAD (analysis of the FAD binding region and binding structures using wild-type and mutant enzymes, detailed overview. Ser20 mutants can still bind FAD, but polarity in this position is favourable, yet not essential for the integrity of FAD binding. Glu39 mutants suggest that a negative charge at position 39 is clearly favoured for interaction with the ribose ring of FAD, as all non-conservative replacements can not bind sufficient FAD. Asp441 appears not to be directly involved in FAD binding but rather in stabilizing FAD, and polarity in this position appears important. Trp408 may play a role in orientating or stabilizing the bound substrate during catalysis, and a non-polar (or slightly polar) residue is favoured at this position. Aromaticity in this position appears not to be critical) [Boateng 2015]
Inhibitors (-) in Myxococcus xanthus: acifluorfen [Dailey 1996b, Lee 2007, Jung 2008a]; acifluorfen (is accommodated by the shape of the binding pocket and hold in place by electrostatic and aromatic interactions) [Corradi 2006]; oxyfuorfen (all wild-type and transgenic rice lines have a significant decrease in Protox activity, all transgenic rice lines expressing native Protox show enhanced resistance to oxyfluorfen as compared to nontransgenic rice) [Yang 2006]; oxyXuorfen (transgenic rice lines TTS3 and TTS4 exhibit a reduced Protox activity, however, it is much greater than that of uninhibited Protox activity of wild type, seeds from all transgenic lines are able to germinate when treated with up to 0.5 mM, whereas seeds from the wild-type fail to germinate even when treated at levels as low as 0.001 mM, great accumulation of photodynamic protoporphyrin IX only in oxyfuorfen-treated wild-type plants, not in oxyfuorfen-treated TTS lines) [Jung 2006]; oxyfluorfen (increased herbicidal resistance resulting from dual expression of Myxococcus xanthus Protox in chloroplasts and mitochondria of transgenic rice) [Jung 2005]; butafenacil (0.0001 mM) [Lee 2007]; carfentrazone [Lee 2007]; oxadiazon [Lee 2007, Jung 2008a]; oxyfluorfen [Lee 2007, Jung 2008a, Chun 2013]; carfentrazone-ethyl [Jung 2008a]; imazapyr [Jung 2008a]; paraquat [Jung 2008a]; 2,2'-[[4-(5,7-dimethyl-4-oxo-4,7-dihydro-3H-pyrazolo[3,4-d][1,2,3]triazin-3-yl)-5-fluorobenzene-1,2-diyl]bis(oxy)]bis(N-prop-2-en-1-ylacetamide) [Roy 2010]; 2,2'-[[4-(5,7-dimethyl-4-oxo-4,7-dihydro-3H-pyrazolo[3,4-d][1,2,3]triazin-3-yl)-5-fluorobenzene-1,2-diyl]bis(oxy)]bis(N-prop-2-yn-1-ylacetamide) [Roy 2010]; 2,2'-[[4-fluoro-5-(4-oxo-6-prop-2-en-1-yl-4,6-dihydro-3H-pyrazolo[3,4-d][1,2,3]triazin-3-yl)benzene-1,2-diyl]bis(oxy)]bis(N-prop-2-en-1-ylacetamide) [Roy 2010]; 2,2'-[[4-fluoro-5-(4-oxo-6-prop-2-en-1-yl-4,6-dihydro-3H-pyrazolo[3,4-d][1,2,3]triazin-3-yl)benzene-1,2-diyl]bis(oxy)]bis(N-prop-2-yn-1-ylacetamide) [Roy 2010]; 2,2'-[[4-fluoro-5-(4-oxo-6-propyl-4,6-dihydro-3H-pyrazolo[3,4-d][1,2,3]triazin-3-yl)benzene-1,2-diyl]bis(oxy)]bis(N-prop-2-en-1-ylacetamide) [Roy 2010]; 2,2'-[[4-fluoro-5-(4-oxo-6-propyl-4,6-dihydro-3H-pyrazolo[3,4-d][1,2,3]triazin-3-yl)benzene-1,2-diyl]bis(oxy)]bis(N-prop-2-yn-1-ylacetamide) [Roy 2010]; 2,2'-[[4-fluoro-5-(4-oxo-7-prop-2-en-1-yl-4,7-dihydro-3H-pyrazolo[3,4-d][1,2,3]triazin-3-yl)benzene-1,2-diyl]bis(oxy)]bis(N-prop-2-en-1-ylacetamide) [Roy 2010]; 2,2'-[[4-fluoro-5-(4-oxo-7-prop-2-en-1-yl-4,7-dihydro-3H-pyrazolo[3,4-d][1,2,3]triazin-3-yl)benzene-1,2-diyl]bis(oxy)]bis(N-prop-2-yn-1-ylacetamide) [Roy 2010]
Inhibitors (-) in Myxococcus xanthus: 2,2'-[[4-fluoro-5-(4-oxo-7-propyl-4,7-dihydro-3H-pyrazolo[3,4-d][1,2,3]triazin-3-yl)benzene-1,2-diyl]bis(oxy)]bis(N-prop-2-en-1-ylacetamide) [Roy 2010]; 2,2'-[[4-fluoro-5-(4-oxo-7-propyl-4,7-dihydro-3H-pyrazolo[3,4-d][1,2,3]triazin-3-yl)benzene-1,2-diyl]bis(oxy)]bis(N-prop-2-yn-1-ylacetamide) [Roy 2010]; 2,2'-[[4-fluoro-5-(7-methyl-4-oxo-4,7-dihydro-3H-pyrazolo[3,4-d][1,2,3]triazin-3-yl)benzene-1,2-diyl]bis(oxy)]bis(N-prop-2-en-1-ylacetamide) [Roy 2010]; 2,2'-[[4-fluoro-5-(7-methyl-4-oxo-4,7-dihydro-3H-pyrazolo[3,4-d][1,2,3]triazin-3-yl)benzene-1,2-diyl]bis(oxy)]bis(N-prop-2-yn-1-ylacetamide) [Roy 2010]; 2,2'-[[4-fluoro-5-(7-methyl-4-oxo-4,7-dihydro-3H-pyrazolo[3,4-d][1,2,3]triazin-3-yl)benzene-1,2-diyl]bis(oxy)]bis(N-propylacetamide) [Roy 2010]; 2,2'-[[4-fluoro-5-[7-methyl-4-oxo-5-(trifluoromethyl)-4,7-dihydro-3H-pyrazolo[3,4-d][1,2,3]triazin-3-yl]benzene-1,2-diyl]bis(oxy)]bis(N-prop-2-en-1-ylacetamide) [Roy 2010]; 2,2'-[[4-fluoro-5-[7-methyl-4-oxo-5-(trifluoromethyl)-4,7-dihydro-3H-pyrazolo[3,4-d][1,2,3]triazin-3-yl]benzene-1,2-diyl]bis(oxy)]bis(N-prop-2-yn-1-ylacetamide) [Roy 2010]; 3-(4-chloro-2-fluoro-5-hydroxyphenyl)-7-methyl-3,7-dihydro-4H-pyrazolo[3,4-d][1,2,3]triazin-4-one [Roy 2010]; 3-(4-chloro-2-fluoro-5-methoxyphenyl)-7-methyl-3,7-dihydro-4H-pyrazolo[3,4-d][1,2,3]triazin-4-one [Roy 2010]; 3-(4-chloro-2-fluoro-5-propoxyphenyl)-7-methyl-3,7-dihydro-4H-pyrazolo[3,4-d][1,2,3]triazin-4-one [Roy 2010]; 3-(4-chloro-5-ethoxy-2-fluorophenyl)-7-methyl-3,7-dihydro-4H-pyrazolo[3,4-d][1,2,3]triazin-4-one [Roy 2010]; 3-(5-butoxy-4-chloro-2-fluorophenyl)-7-methyl-3,7-dihydro-4H-pyrazolo[3,4-d][1,2,3]triazin-4-one [Roy 2010]; 3-[4-chloro-2-fluoro-5-(pentyloxy)phenyl]-7-methyl-3,7-dihydro-4H-pyrazolo[3,4-d][1,2,3]triazin-4-one [Roy 2010]; 3-[4-chloro-2-fluoro-5-(prop-2-en-1-yloxy)phenyl]-5,7-dimethyl-3,7-dihydro-4H-pyrazolo[3,4-d][1,2,3]triazin-4-one [Roy 2010]; 3-[4-chloro-2-fluoro-5-(prop-2-en-1-yloxy)phenyl]-6-prop-2-en-1-yl-3,6-dihydro-4H-pyrazolo[3,4-d][1,2,3]triazin-4-one [Roy 2010]; 3-[4-chloro-2-fluoro-5-(prop-2-en-1-yloxy)phenyl]-7-methyl-3,7-dihydro-4H-pyrazolo[3,4-d][1,2,3]triazin-4-one [Roy 2010]; 3-[4-chloro-2-fluoro-5-(prop-2-en-1-yloxy)phenyl]-7-prop-2-en-1-yl-3,7-dihydro-4H-pyrazolo[3,4-d][1,2,3]triazin-4-one [Roy 2010]; 3-[4-chloro-2-fluoro-5-(prop-2-yn-1-yloxy)phenyl]-5,7-dimethyl-3,7-dihydro-4H-pyrazolo[3,4-d][1,2,3]triazin-4-one [Roy 2010]; 3-[4-chloro-2-fluoro-5-(prop-2-yn-1-yloxy)phenyl]-6-prop-2-en-1-yl-3,6-dihydro-4H-pyrazolo[3,4-d][1,2,3]triazin-4-one [Roy 2010]
Inhibitors (-) in Myxococcus xanthus: 3-[4-chloro-2-fluoro-5-(prop-2-yn-1-yloxy)phenyl]-7-methyl-3,7-dihydro-4H-pyrazolo[3,4-d][1,2,3]triazin-4-one [Roy 2010]; 3-[4-chloro-2-fluoro-5-(prop-2-yn-1-yloxy)phenyl]-7-methyl-5-(trifluoromethyl)-3,7-dihydro-4H-pyrazolo[3,4-d][1,2,3]triazin-4-one [Roy 2010]; 3-[4-chloro-2-fluoro-5-(prop-2-yn-1-yloxy)phenyl]-7-prop-2-en-1-yl-3,7-dihydro-4H-pyrazolo[3,4-d][1,2,3]triazin-4-one [Roy 2010]; 3-[4-chloro-2-fluoro-5-[(2-methoxyethoxy)methoxy]phenyl]-7-methyl-3,7-dihydro-4H-pyrazolo[3,4-d][1,2,3]triazin-4-one [Roy 2010]; 3-[4-chloro-5-[(2-chloroprop-2-en-1-yl)oxy]-2-fluorophenyl]-7-methyl-3,7-dihydro-4H-pyrazolo[3,4-d][1,2,3]triazin-4-one [Roy 2010]; 3-[4-chloro-5-[(3-chloroprop-2-en-1-yl)oxy]-2-fluorophenyl]-7-methyl-3,7-dihydro-4H-pyrazolo[3,4-d][1,2,3]triazin-4-one [Roy 2010]; flumioxazin [Roy 2010]; molecular docking and 3D QSAR studies of protoporphyrinogen oxidase inhibitor 3H-pyrazolo[3,4-d][1,2,3]triazin-4-one derivatives using crystal structure PDB ID 2IVD, detailed overview [Roy 2010]; [2-chloro-4-fluoro-5-(7-methyl-4-oxo-4,7-dihydro-3H-pyrazolo[3,4-d][1,2,3]triazin-3-yl)phenoxy]acetonitrile [Roy 2010]; oxyfluorfen (induces changes in the expression of the modified MxProtox gene, constitutive OsProtox gene, and other key genes encoding the porphyrin pathway, in leaves of the Oryza sativa wild-type and transgenic lines, overview) [Park 2017]
Ki in Myxococcus xanthus: pI50 values of 3H-pyrazolo[3,4-d][1,2,3]triazin-4-one derivative inhibitors, overview [Roy 2010]
KM in Myxococcus xanthus: 0.0016 mM for protoporphyrinogen-IX [Dailey 1996b]; 0.0036 mM for protoporphyrinogen-IX [Shepherd 2005]; 0.00038 mM for protoporphyrinogen IX (pH 8.1, 37°C, recombinant wild-type enzyme) [Boateng 2015]; 0.00051 mM for protoporphyrinogen IX (pH 8.1, 37°C, recombinant mutant N44I) [Boateng 2015]; 0.00051 mM for protoporphyrinogen IX (pH 8.1, 37°C, recombinant mutant W408L) [Boateng 2015]; 0.00059 mM for protoporphyrinogen IX (pH 8.1, 37°C, recombinant mutant E39D) [Boateng 2015]; 0.00074 mM for protoporphyrinogen IX (pH 8.1, 37°C, recombinant mutant N44Q) [Boateng 2015]; 0.00092 mM for protoporphyrinogen IX (pH 8.1, 37°C, recombinant mutant S20A) [Boateng 2015]; 0.00117 mM for protoporphyrinogen IX (pH 8.1, 37°C, recombinant mutant S20T) [Boateng 2015]; 0.00149 mM for protoporphyrinogen IX (pH 8.1, 37°C, recombinant mutant W408Y) [Boateng 2015]
kcat in Myxococcus xanthus: 0.0867 s-1 for protoporphyrinogen-IX [Dailey 1996b]; 0.08 s-1 for protoporphyrinogen IX (pH 8.1, 37°C, recombinant mutant N44I) [Boateng 2015]; 0.14 s-1 for protoporphyrinogen IX (pH 8.1, 37°C, recombinant mutant W408L) [Boateng 2015]; 0.32 s-1 for protoporphyrinogen IX (pH 8.1, 37°C, recombinant mutant N44Q) [Boateng 2015]; 0.32 s-1 for protoporphyrinogen IX (pH 8.1, 37°C, recombinant mutant W408Y) [Boateng 2015]; 0.42 s-1 for protoporphyrinogen IX (pH 8.1, 37°C, recombinant mutant S20A) [Boateng 2015]; 0.72 s-1 for protoporphyrinogen IX (pH 8.1, 37°C, recombinant wild-type enzyme) [Boateng 2015]; 0.78 s-1 for protoporphyrinogen IX (pH 8.1, 37°C, recombinant mutant S20T) [Boateng 2015]; 1.52 s-1 for protoporphyrinogen IX (pH 8.1, 37°C, recombinant mutant E39D) [Boateng 2015]
kcat/KM in Myxococcus xanthus: 154.4 mM-1 s-1 for protoporphyrinogen IX (pH 8.1, 37°C, recombinant mutant W408Y) [Boateng 2015]; 156.9 mM-1 s-1 for protoporphyrinogen IX (pH 8.1, 37°C, recombinant mutant N44I) [Boateng 2015]; 274.5 mM-1 s-1 for protoporphyrinogen IX (pH 8.1, 37°C, recombinant mutant W408L) [Boateng 2015]; 426.7 mM-1 s-1 for protoporphyrinogen IX (pH 8.1, 37°C, recombinant mutant N44Q) [Boateng 2015]; 445.7 mM-1 s-1 for protoporphyrinogen IX (pH 8.1, 37°C, recombinant mutant S20A) [Boateng 2015]; 666.7 mM-1 s-1 for protoporphyrinogen IX (pH 8.1, 37°C, recombinant mutant S20T) [Boateng 2015]; 1895 mM-1 s-1 for protoporphyrinogen IX (pH 8.1, 37°C, recombinant wild-type enzyme) [Boateng 2015]; 2576.3 mM-1 s-1 for protoporphyrinogen IX (pH 8.1, 37°C, recombinant mutant E39D) [Boateng 2015]
Function in Myxococcus xanthus: physiological function (protoporphyrinogen oxidase (PPOX) i the penultimate enzyme in the heme biosynthetic pathway catalysing the six electron oxidation of protoporphyrinogen-IX to protoporphyrin-IX, in the presence of flavin adenine dinucleotide (FAD) and oxygen) [Boateng 2015]
Localisation in Myxococcus xanthus: membrane (membrane interaction/orientation) [Corradi 2006]; chloroplast [Yang 2006]; mitochondrion [Yang 2006]; chloroplast (prominent increase of Protox activity in transgenic rice plant lines TTS3 and TTS4 relative to the wild-type, increase is lower than that in transgenic line M4) [Jung 2006]; mitochondrion (prominent increase of Protox activity in transgenic rice plant lines TTS3 and TTS4 relative to the wild-type, increase is lower than that in transgenic line M4) [Jung 2006]
Variants in Myxococcus xanthus: transgenic rice plant lines expressing Protox with and without the tobacco plastidal transit sequence, expression level in transgenic lines TTS3 and TTS4 are lower than that in transgenic line M4 [Jung 2006]; E39A (site-directed mutagenesis, inactive mutant) [Boateng 2015]; E39D (site-directed mutagenesis, the enzyme mutant shows 81% reduced activity compared to the wild-type enzyme) [Boateng 2015]; E39K (site-directed mutagenesis, inactive mutant) [Boateng 2015]; E39Q (site-directed mutagenesis, inactive mutant) [Boateng 2015]; N441I (site-directed mutagenesis, the enzyme mutant shows 84% reduced activity compared to the wild-type enzyme) [Boateng 2015]; N441Q (site-directed mutagenesis, the enzyme mutant shows 73% reduced activity compared to the wild-type enzyme) [Boateng 2015]; S20A (site-directed mutagenesis, the enzyme mutant shows 93% reduced activity compared to the wild-type enzyme) [Boateng 2015]; S20T (site-directed mutagenesis, the enzyme mutant shows 90% reduced activity compared to the wild-type enzyme) [Boateng 2015]; W408L (site-directed mutagenesis, the enzyme mutant shows 48% reduced activity compared to the wild-type enzyme) [Boateng 2015]; W408Y (site-directed mutagenesis, the enzyme mutant shows 82% reduced activity compared to the wild-type enzyme) [Boateng 2015]; generation of a transgenic herbicide-tolerant rice expressing a protoporphyrinogen oxidase gene, evaluation of the competitive ability of transgenic vs. non-transgenic plants in herbicide treatment during field trails, phenotypes, overview [Chun 2013]
Subunits in Myxococcus xanthus: dimer (2 * 50000, SDS-PAGE, gel filtration) [Dailey 1996b]; monomer (crystallographic studies) [Corradi 2006]
Molecular weight in Myxococcus xanthus: 49390 Da (calculated from amino acid sequence) [Dailey 1996b]; 50000 Da (SDS-PAGE) [Dailey 1996b]; 100000 Da (gel filtration) [Dailey 1996b]; 48000 Da (immunoblot analysis, transgenic lines TTS3 and TTS4, presumably breakdown products of Protox) [Jung 2006]; 50000 Da (immunoblot analysis, transgenic lines TTS3 and TTS4) [Jung 2006]
pH optimum in Myxococcus xanthus: 8.1 (assay at) [Boateng 2015]
Temperature optimum in Myxococcus xanthus: 37 °C (assay at) [Boateng 2015]
Storage in Myxococcus xanthus: -20°C, Tris-HCl buffer, pH 7.0, 50% glycerol [Yang 2006]
Crystal structure in Myxococcus xanthus: by the hanging drop vapor diffusion method at 16°C in the dark [Corradi 2006]
Cloning in Myxococcus xanthus: in Escherichia coli His-tag inserted for purification [Dailey 1996b]; overexpression in Escherichia coli JM109 cells [Shepherd 2005]; pMx-PPO vector transfected into and maintained in Escherichia coli JM109 cells [Corradi 2006]; expression in transgenic rice plant lines M4 and and M7 [Yang 2006]; full-length cDNA encoding Protox fused to a plastidal transit sequence at its N-terminus and subcloned into pGA1611 under the control of the constitutive maize ubiquitin promoter, with the hygromycin phosphotransferase gene as a selectable marker, overexpression in transgenic rice plants [Jung 2006]; overexpression in T2 homozygous transgenic plants under the control of the constitutive maize ubiquitin promoter [Jung 2005]; expressed in Oryza sativa cultivar Dongjin [Lee 2007]; expressed in Oryza sativa line M4 chloroplasts and mitochondria [Jung 2008a]; gene hemeY, recombinant expression of His6-tagged wild-type and mutant enzymes in Escherichia coli strain JM109, growth at 30°C (rather than at 37°C) improves expression, and yield is increased by doubling the number of cells inoculated in 1 l growth media [Boateng 2015]; a modified, low G+C-content MxProtox gene construct pGA1611:synthetic MxProtox is transformed into Oryza sativa using Agrobacterium tumefaciens-mediated transformation altering the sensitivity of rice plants to herbicide oxyfluorfen, quantitative reverse transcriptase PCR expression analysis. Oxyfluorfen induces changes in the expression of the modified MxProtox gene, constitutive OsProtox gene, and other key genes encoding the porphyrin pathway, in leaves of the Oryza sativa wild-type and transgenic lines, overview [Park 2017]; gene hemY, recombinant expression in Oryza sativa cv. Dongjin constitutively under control of a ubiquitin promoter and nopaline synthase terminator. A hygromycin phosphotransferase (hpt) gene is used as a selectable marker, the transgenic line is reported to be strongly resistant to oxyfluorfen, a PPO-inhibiting herbicide [Chun 2013]
Purification in Myxococcus xanthus: cloned enzyme [Dailey 1996b]; by gel filtration [Shepherd 2005]; recombinant His6-tagged wild-type and mutant enzymes from Escherichia coli strain JM109 by metal ion affinity chromatography [Boateng 2015]

References:
[Dailey 1996b] Dailey, H.A.; Dailey, T.A. Protoporphyrinogen oxidase of Myxococcus xanthus. Expression, purification, and characterization of the cloned enzyme (1996), J. Biol. Chem., 271, 8714-8718.
[Lermontova 1997] Lermontova, I.; Kruse, E.; Mock, H.P.; Grimm, B. Cloning and characterization of a plastidal and a mitochondrial isoform of tobacco protoporphyrinogen IX oxidase (1997), Proc. Natl. Acad. Sci. USA, 94, 8895-8900.
[Watanabe 2002] Watanabe, N.; Takayama, S.; Yoshida, S.; Isogai, A.; Che, F.S. Resistance to protoporphyrinogen oxidase-inhibiting compound S23142 from overproduction of mitochondrial protoporphyrinogen oxidase by gene amplification in photomixotrophic tobacco cells (2002), Biosci. Biotechnol. Biochem., 66, 1799-1805.
[Koch 2004] Koch, M.; Breithaupt, C.; Kiefersauer, R.; Freigang, J.; Huber, R.; Messerschmidt, A. Crystal structure of protoporphyrinogen IX oxidase: a key enzyme in haem and chlorophyll biosynthesis (2004), EMBO J., 23, 1720-1728.
[Shepherd 2005] Shepherd, M.; Dailey, H.A. A continuous fluorimetric assay for protoporphyrinogen oxidase by monitoring porphyrin accumulation (2005), Anal. Biochem., 344, 115-121.
[Heinemann 2007] Heinemann, I.U.; Diekmann, N.; Masoumi, A.; Koch, M.; Messerschmidt, A.; Jahn, M.; Jahn, D. Functional definition of the tobacco protoporphyrinogen IX oxidase substrate binding site (2007), Biochem. J., 402, 575-580.
[Corradi 2006] Corradi, H.R.; Corrigall, A.V.; Boix, E.; Mohan, C.G.; Sturrock, E.D.; Meissner, P.N.; Acharya, K.R. Crystal structure of protoporphyrinogen oxidase from Myxococcus xanthus and its complex with the inhibitor acifluorfen (2006), J. Biol. Chem., 281, 38625-38633.
[Yang 2006] Yang, K.; Jung, S.; Lee, Y.; Back, K. Modifying Myxococcus xanthus protoporphyrinogen oxidase to plant codon usage and high level of oxyfluorfen resistance in transgenic rice (2006), Pestic. Biochem. Physiol., 86, 186-194.
[Jung 2006] Jung, S.; Lee, Y.; Back, K. A tobacco plastidal transit sequence cannot override the dual targeting capacity of Myxococcus xanthus protoporphyrinogen oxidase in transgenic rice (2006), Pestic. Biochem. Physiol., 86, 49-56.
[Lermontova 2006] Lermontova, I.; Grimm, B. Reduced activity of plastid protoporphyrinogen oxidase causes attenuated photodynamic damage during high-light compared to low-light exposure (2006), Plant J., 48, 499-510.
[Jung 2005] Jung, S.; Back, K. Herbicidal and antioxidant responses of transgenic rice overexpressing Myxococcus xanthus protoporphyrinogen oxidase (2005), Plant Physiol. Biochem., 43, 423-430.
[Lee 2007] Lee, K.; Yang, K.; Kang, K.; Kang, S.; Lee, N.; Back, K. Use of Myxococcus xanthus protoporphyrinogen oxidase as a selectable marker for transformation of rice (2007), Pestic. Biochem. Physiol., 88, 31-35.
[Jung 2008a] Jung, H.I.; Kuk, Y.I.; Back, K.; Burgos, N.R. Resistance pattern and antioxidant enzyme profiles of protoporphyrinogen oxidase (PROTOX) inhibitor-resistant transgenic rice (2008), Pestic. Biochem. Physiol., 91, 53-65.
[Roy 2010] Roy, K.; Paul, S. Docking and 3D QSAR studies of protoporphyrinogen oxidase inhibitor 3H-pyrazolo[3,4-d][1,2,3]triazin-4-one derivatives (2010), J. Mol. Model., 16, 137-153.
[Yang 2013a] Yang, Z.; Sheng-Gang, Y.; Yan-Ping, L.; Ying, T.; Ge-Fei, H.; Qiong-You, W.; Zhen, X.; Guang-Fu, Y. Design and synthesis of 1-(benzothiazol-5-yl)-1H-1,2,4-triazol-5-ones as protoporphyrinogen oxidase inhibitors (2013), Bioorg. Med. Chem., 21, 3245-3255.
[Hao 2013a] Hao, G.F.; Tan, Y.; Yang, S.G.; Wang, Z.F.; Zhan, C.G.; Xi, Z.; Yang, G.F. Computational and experimental insights into the mechanism of substrate recognition and feedback inhibition of protoporphyrinogen oxidase (2013), PLoS ONE, 8, e69198.
[Boateng 2015] Boateng, M.; Corrigall, A.; Sturrock, E.; Meissner, P. Characterisation of the flavin adenine dinucleotide binding region of Myxococcus xanthus protoporphyrinogen oxidase (2015), Biochem. Biophys. Rep., 4, 306-311 .
[Park 2017] Park, J.; Tran, L.; Jung, S. A protoporphyrinogen oxidase gene expression influences responses of transgenic rice to oxyfluorfen (2017), Biol. Plant., 61, 659-666 .
[Yang 2013b] Yang, S.; Hao, G.; Dayan, F.; Tranel, P.; Yang, G. Insight into the structural requirements of protoporphyrinogen oxidase inhibitors molecular docking and CoMFA of diphenyl ether, isoxazole phenyl, and pyrazole phenyl ether (2013), Chin. J. Chem., 31, 1153-1158 .
[Zuo 2016] Zuo, Y.; Wu, Q.; Su, S.W.; Niu, C.W.; Xi, Z.; Yang, G.F. Synthesis, herbicidal activity, and QSAR of novel N-benzothiazolyl-pyrimidine-2,4-diones as protoporphyrinogen oxidase inhibitors (2016), J. Agric. Food Chem., 64, 552-562 .
[Chun 2013] Chun, Y.; Kim, D.; Park, K.; Jeong, S.; Park, S.; Back, K.; Kim, C. Fitness cost and competitive ability of transgenic herbicide-tolerant rice expressing a protoporphyrinogen oxidase gene (2013), J. Ecol. Environ., 36, 39-47 .
[Wang 2016] Wang, B.; Wen, X.; Xi, Z. Molecular simulations bring new insights into protoporphyrinogen IX oxidase/protoporphyrinogen IX interaction modes (2016), Mol. Inform., 35, 476-482 .
[Hao 2013b] Hao, G.F.; Tan, Y.; Yang, S.G.; Wang, Z.F.; Zhan, C.G.; Xi, Z.; Yang, G.F. Computational and experimental insights into the mechanism of substrate recognition and feedback inhibition of protoporphyrinogen oxidase (2013), PLoS ONE, 8, e69198 .
[Liang 2021] Liang, L.; Yu, S.; Li, Q.; Wang, X.; Wang, D.; Xi, Z. Design, synthesis, and molecular simulation studies of N-phenyltetrahydroquinazolinones as protoporphyrinogen IX oxidase inhibitors (2021), Bioorg. Med. Chem., 39, 116165 .
[Zhang 2020] Zhang, R.B.; Yu, S.Y.; Liang, L.; Ismail, I.; Wang, D.W.; Li, Y.H.; Xu, H.; Wen, X.; Xi, Z. Design, synthesis, and molecular mechanism studies of N-phenylisoxazoline-thiadiazolo[3,4-a]pyridazine hybrids as protoporphyrinogen IX oxidase inhibitors (2020), J. Agric. Food Chem., 68, 13672-13684 .
[Wang 2021b] Wang, D.W.; Liang, L.; Xue, Z.Y.; Yu, S.Y.; Zhang, R.B.; Wang, X.; Xu, H.; Wen, X.; Xi, Z. Discovery of N-phenylaminomethylthioacetylpyrimidine-2,4-diones as protoporphyrinogen IX oxidase inhibitors through a reaction intermediate derivation approach (2021), J. Agric. Food Chem., 69, 4081-4092 .